MNXR104877: trimethylamine:coenzyme M methyltransferase

Reaction: trimethylamine (MNXM1094294) + coenzyme M (MNXM399) = methyl-coenzyme M (MNXM671) + dimethylamine (MNXM796)
Mass and charge balanced.
EC numbers: 2.1.1.-; 2.1.1.247 ([methyl-Co(III) methylamine-specific corrinoid protein]:coenzyme M methyltransferase); 2.1.1.250 ([trimethylamine--corrinoid protein] Co-methyltransferase)

The same reaction in each source database:
- BiGG TMAMT: Dimethylamine + Methylcoenzyme m = Trimethylamine + Coenzyme m
- KEGG R09124 (trimethylamine:coenzyme M methyltransferase): Trimethylamine + Coenzyme M <=> 2-(Methylthio)ethanesulfonate + Dimethylamine
- ModelSEED rxn10613 (Trimethylamine methyltransferase; TMAMT; trimethylamine:coenzyme M methyltransferase): (CH3)3N + CoM = (CH3)2NH + Methyl CoM
- ModelSEED rxn15988 (R09124; Trimethylamine methyltransferase; trimethylamine:coenzyme M methyltransferase): (CH3)3N + CoM = (CH3)2NH + Methyl CoM
